yqkE
Bacillus subtilis 168, DBTBS 4.1

Genes
Genes Synonyms Direction Genome position Function COG ID
yqkE
- 2460278..2460502

 

Operon evidence: Northern blotting; upstream and downstream gene are on the opposite strand
Reference: BSORF

Promoters

No Data

Terminator

Terminator sequence Absolute position Position from stop codon Free energy [kcal/mol] Downstream of
ATAAACCAGCACCCGTACAGGTGCTGGTTTTTCTGCTATGAG
     >>>>>>>>      <<<<<<<<
2460255..2460276
2..23
-16.2
yqkE
